Organism: Homo sapiens

Regulation collected from pathway and interaction resources:
1. HIF1A (Hypoxia-inducible factor 1-alpha) regulates transcription of [this gene product] [HTRIdb; PMID 19828020]
2. Binding partners, no direction known: GPN1 [HINT, IntAct; PMID 25241168, 32985767, 33961781]; MED9 [HINT, SPIKE; PMID 15175163, 35271311, 17145710]

Intercellular roles and location: intracellular, transmembrane

Target: GPN3
Identifier: Q9UHW5
Protein name: GPN-loop GTPase 3